Regulon: HmcR regulon
Organism: Desulfovibrio desulfuricans G20
Source: RegPrecise 3
Regulator type: Transcription factor
Size: 7 genes in 1 operons
Method: comparative genomics reconstruction; positions are relative to the first gene's start codon
Biological process: Energy metabolism
Regulator family: Rrf2
Regulator locus tag: Dde_0647
Regulog: HmcR - Desulfovibrionales

Regulated operons:
Operon hmcA-hmcB-hmcC-hmcD-hmcE-hmcF-hmcR
  Sites: TCGCATACCTCAGCGGTAGGAAA at -291 (score 6); AATCATACCATGCAGGTAGGGTA at -266 (score 5.5)
  hmcA (Dde_0653): High-molecular-weight cytochrome c precursor
  hmcB (Dde_0652): 4Fe-4S ferredoxin iron-sulfur binding domain protein
  hmcC (Dde_0651): Ni/Fe-hydrogenase 2 B-type cytochrome subunit
  hmcD (Dde_0650): hmc operon protein 4
  hmcE (Dde_0649): hmc operon protein 5
  hmcF (Dde_0648): protein of unknown function DUF224 cysteine-rich region domain protein
  hmcR (Dde_0647): Transcriptional regulator, BadM/Rrf2 family
